Gene list: KEGG_LYSINE_DEGRADATION
Species: Arabidopsis thaliana
Database: PlantGSEA
Description: Lysine degradation
Collection: other

Genes (15):
- AT3G55410 (2-oxoglutarate dehydrogenase, E1 component)
- AT4G33150 (lysine-ketoglutarate reductase/saccharopine dehydrogenase bifunctional enzyme)
- ALDH7B4 (aldehyde dehydrogenase 7B4)
- ALDH2B7 (aldehyde dehydrogenase 2B7)
- AT4G16800 (ATP-dependent caseinolytic (Clp) protease/crotonase family protein)
- AT4G26910 (Dihydrolipoamide succinyltransferase)
- ALDH3I1 (aldehyde dehydrogenase 3I1)
- EFS (histone-lysine N-methyltransferase)
- AT5G27430 (Signal peptidase subunit)
- ECHIA (enoyl-CoA hydratase/isomerase A)
- ALDH2B4 (aldehyde dehydrogenase 2B4)
- ACAT2 (acetoacetyl-CoA thiolase 2)
- AT5G65750 (2-oxoglutarate dehydrogenase, E1 component)
- AT5G55070 (Dihydrolipoamide succinyltransferase)
- SDG25 (SET domain protein 25)
